Reaction: NADH + 3-nitrobenzoate + 2 H(+) = 3-nitrobenzaldehyde + NAD(+) + H2O
Mass and charge balanced.
Compounds:
- NADH (MNXM10; chebi:57945), C21H27N7O14P2, charge -2, SMILES NC(=O)C1=CN([C@@H]2O[C@H](COP(=O)([O-])OP(=O)([O-])OC[C@H]3O[C@@H](N4C=NC5=C4N=CN=C5N)[C@H](O)[C@@H]3O)[C@@H](O)[C@H]2O)C=CC1
- 3-nitrobenzoate (MNXM168274; chebi:231488), C7H4NO4, charge -1, SMILES O=C([O-])C1=CC([N+](=O)[O-])=CC=C1
- H(+) (MNXM1; mnx:PROTON), H, charge 1, SMILES [H+]
- 3-nitrobenzaldehyde (MNXM36674; chebi:231487), C7H5NO3, charge 0, SMILES O=CC1=CC([N+](=O)[O-])=CC=C1
- NAD(+) (MNXM8; chebi:57540), C21H26N7O14P2, charge -1, SMILES NC(=O)C1=CC=C[N+]([C@@H]2O[C@H](COP(=O)([O-])OP(=O)([O-])OC[C@H]3O[C@@H](N4C=NC5=C4N=CN=C5N)[C@H](O)[C@@H]3O)[C@@H](O)[C@H]2O)=C1
- H2O (WATER; mnx:WATER), H2O, charge 0, SMILES [H]O[H]

The same reaction in each source database:
- Rhea: 3-nitrobenzaldehyde + NAD(+) + H2O = 3-nitrobenzoate + NADH + 2 H(+)
- SABIO-RK: NAD+ + H2O + m-Nitrobenzaldehyde = NADH + H+ + m-Nitrobenzoate

Names: aldehyde dehydrogenase [NAD(P)(+)]; L-glutamate gamma-semialdehyde dehydrogenase
EC numbers: 1.2.1.5 (aldehyde dehydrogenase [NAD(P)(+)]); 1.2.1.88 (L-glutamate gamma-semialdehyde dehydrogenase)
Source identifiers: Rhea 80367, SABIO-RK 11704
MetaNetX MNXR130718
